Organism: Homo sapiens

Receptors in cell-cell communication lists:
- CD47 (Leukocyte surface antigen CD47): listed by NicheNet v1; predicted
- IGF2R (Cation-independent mannose-6-phosphate receptor): listed by NicheNet v1; predicted
- LRP1 (Prolow-density lipoprotein receptor-related protein 1): listed by NicheNet v1; predicted
- M6PR (Cation-dependent mannose-6-phosphate receptor): listed by NicheNet v1; predicted
- NRXN1 (Neurexin-1): listed by CellPhoneDB v5; Signaling by Calsyntenin; ligand-receptor; PMID 29100073
- NRXN2 (Neurexin-2): listed by CellPhoneDB v5; Signaling by Calsyntenin; ligand-receptor; PMID 29100073
- NRXN3 (Neurexin-3): listed by CellPhoneDB v5; Signaling by Calsyntenin; ligand-receptor; PMID 29100073
- PRNP (Alternative prion protein): listed by NicheNet v1; predicted
- PVRIG (Transmembrane protein PVRIG): listed by NicheNet v1; predicted
- TFRC (Transferrin receptor protein 1): listed by NicheNet v1; predicted

Ligand: CLSTN1
Protein name: Calsyntenin-1